Pathway: 7-cyano-7-deazaguanine biosynthesis
Organism: Shewanella sediminis (strain HAW-EB3)

Class: Purine metabolism

Member: 7-cyano-7-deazaguanine synthase, gene queC (Ssed_2048), UniProt A8FUY4, EC 6.3.4.20
  7-carboxy-7-carbaguanine + NH4(+) + 2 ATP => 7-cyano-7-carbaguanine + 2 AMP + 2 diphosphate + 2 H(+) [RHEA:27982]
  7-carboxy-7-carbaguanine + ATP + H(+) => 7-carboxyadenylyl-7-carbaguanine + diphosphate [RHEA:85175]
  7-carboxyadenylyl-7-carbaguanine + NH4(+) => 7-amido-7-carbaguanine + AMP + 2 H(+) [RHEA:85179]
  7-amido-7-carbaguanine + ATP => 7-iminomethyladenylyl-7-carbaguanine + diphosphate [RHEA:85183]
  7-iminomethyladenylyl-7-carbaguanine => 7-cyano-7-carbaguanine + AMP + H(+) [RHEA:85187]
  Cofactors: Zn(2+)
  Function: Catalyzes the ATP-dependent conversion of 7-carboxy-7-deazaguanine (CDG) to 7-cyano-7-deazaguanine (preQ(0)).
  Evidence for the pathway: by sequence model
